Caption: Active site of Class I PurE. Schematic diagram of the active site residues associated with nitroAIR. Dashed lines represent hydrogen bonds.
Paper: Structural Biology of the Purine Biosynthetic Pathway. Yang Zhang, et al. Cell Mol Life Sci. ;65(23):3699-3724. PMC2596281, F14
Pathway figure: Active site of Class I PurE
